Ortholog: N-acyl homoserine lactone hydrolase
KEGG ortholog K13075
Symbol: ahlD, aiiA, attM, blcC
EC: 3.1.1.81

Reactions catalysed:
N-Acyl-L-homoserine lactone + H2O <=> N-Acyl-L-homoserine (R08970)

Pathways:
Quorum sensing (map02024)

Functional classification:
Enzymes > 3. Hydrolases > 3.1  Acting on ester bonds > 3.1.1  Carboxylic-ester hydrolases > 3.1.1.81  quorum-quenching N-acyl-homoserine lactonase

Cross-references:
COG: COG0491

References:
Dong YH et al. Identification of quorum-quenching N-acyl homoserine lactonases from Bacillus species. Appl Environ Microbiol 68:1754-9 (2002) doi:10.1128/AEM.68.4.1754-1759.2002
